# mmu-miR-452-5p

Organism: Mus musculus
Source: miRTarBase
Content: experimentally tested microRNA to target interactions; genes are those of the organism named

Weak evidence from HITS-CLIP, PMID 21258322 (4):
Bdnf Drc5 Zfp65 Zfp937

Weak evidence from HITS-CLIP, PMID 23142080 (3):
Fign Mgme1 Rsph4a

Weak evidence from HITS-CLIP, PMID 23597149 (3):
- Chst2 (carbohydrate sulfotransferase 2)
- Hpca (hippocalcin)
- Runx1 (runt related transcription factor 1)

Weak evidence from HITS-CLIP, PMID 25083871 (2):
Cbfa2t3, Nkx2-9
